MNXR169227: all-trans-retinol dehydrogenase (NAD(+))

Reaction: all-trans-retinol--[retinol-binding protein] (MNXM1090891) + NAD(+) (MNXM8) = all-trans-retinal--[retinol-binding protein] (MNXM1090892) + NADH (MNXM10)
Not balanced or not checked.
Compounds:
- all-trans-retinol--[retinol-binding protein] (MNXM1090891; rheaG:14428)
- NAD(+) (MNXM8; chebi:57540), C21H26N7O14P2, charge -1, SMILES NC(=O)C1=CC=C[N+]([C@@H]2O[C@H](COP(=O)([O-])OP(=O)([O-])OC[C@H]3O[C@@H](N4C=NC5=C4N=CN=C5N)[C@H](O)[C@@H]3O)[C@@H](O)[C@H]2O)=C1
- all-trans-retinal--[retinol-binding protein] (MNXM1090892; rheaG:14430)
- NADH (MNXM10; chebi:57945), C21H27N7O14P2, charge -2, SMILES NC(=O)C1=CN([C@@H]2O[C@H](COP(=O)([O-])OP(=O)([O-])OC[C@H]3O[C@@H](N4C=NC5=C4N=CN=C5N)[C@H](O)[C@@H]3O)[C@@H](O)[C@H]2O)C=CC1
EC numbers: 1.1.1.105 (all-trans-retinol dehydrogenase (NAD(+)))

The same reaction in each source database:
- Rhea 48488: all-trans-retinol--[retinol-binding protein] + NAD(+) = all-trans-retinal--[retinol-binding protein] + NADH + H(+)
